Increase, Regenerative nodule formation leads to Increase, Cirrhosis
Key event relationship 3730, AOP-Wiki
Upstream event: Increase, Regenerative nodule formation
Downstream event: Increase, Cirrhosis

Part of:
- Increased 11β-Hydroxysteroid dehydrogenase type 1 activity leading to MASLD progression via insulin resistance-associated mitochondrial dysfunction (AOP 624)
- Increased 11β-Hydroxysteroid dehydrogenase type 1 activity leading to MASLD progression via insulin resistance-associated oxidative stress (AOP 625)
- Increased 11β-Hydroxysteroid dehydrogenase type 1 activity leading to MASLD progression via insulin resistance-associated endoplasmic reticulum stress (AOP 626)
- Increased 11β-Hydroxysteroid dehydrogenase type 1 activity leading to MASLD progression via lipogenesis-associated mitochondrial dysfunction (AOP 627)
- Increased 11β-Hydroxysteroid dehydrogenase type 1 activity leading to MASLD progression via lipogenesis-associated oxidative stress (AOP 628)
- Increased 11β-Hydroxysteroid dehydrogenase type 1 activity leading to MASLD progression via lipogenesis-associated endoplasmic reticulum stress (AOP 629)